Pathway: chitin degradation
Organism: Salmonella heidelberg (strain SL476)

Class: Glycan degradation

Member: Chitooligosaccharide deacetylase, gene chbG (SeHA_C1446), UniProt B4TGF6, EC 3.5.1.105
  N,N'-diacetylchitobiose + H2O = N-acetyl-beta-D-glucosaminyl-(1->4)-D-glucosamine + acetate [RHEA:27469]
  diacetylchitobiose-6'-phosphate + H2O = N'-monoacetylchitobiose-6'-phosphate + acetate [RHEA:35083]
  Cofactors: Mg(2+)
  Location: Cytoplasm
  Evidence for the pathway: by sequence model
